Organism: Corynebacterium jeikeium K411
EC: 1.17.7.3
Specific function: Converts 2C-methyl-D-erythritol 2,4-cyclodiphosphate (ME-2,4cPP) into 1-hydroxy-2-methyl-2-(E)-butenyl 4-diphosphate.
Domains: GcpE (PF04551)

Pathways
Biosynthesis of secondary metabolites (map01110); isopentenyl diphosphate biosynthesis via DXP pathway; Terpenoid backbone biosynthesis (map00900)

Associated metabolites
2-C-Methyl-D-erythritol

Gene Ontology
Biological process: terpenoid biosynthetic process; isopentenyl diphosphate biosynthetic process, methylerythritol 4-phosphate pathway
Molecular function: 4 iron, 4 sulfur cluster binding; iron ion binding; 4-hydroxy-3-methylbut-2-en-1-yl diphosphate synthase activity

References
PMID 15968079

Protein: 4-hydroxy-3-methylbut-2-en-1-yl diphosphate synthase (flavodoxin) (gene ISPG, UniProt Q4JV28, HMDBP12253); also called 1-hydroxy-2-methyl-2-(E)-butenyl 4-diphosphate synthase